TTC41P
Organism: Homo sapiens
Identifier: Q6P2S7
Protein name: Putative tetratricopeptide repeat protein 41

Regulation collected from pathway and interaction resources:
AR (Androgen receptor) regulates transcription of TTC41P [HTRIdb; PMID 20610535]
FOXP3 (Forkhead box protein P3) regulates transcription of TTC41P [HTRIdb; PMID 20554955]

Intercellular roles and location: intracellular